Lipid X
KEGG compound C04824
Also called: 2,3-Diacylglucosamine 1-phosphate; 2,3-Bis[(3R)-3-hydroxymyristoyl]-alpha-D-glucosaminyl 1-phosphate; 2,3-Bis(3-hydroxytetradecanoyl)-alpha-D-glucosaminyl 1-phosphate

Properties
  Formula: C34H66NO12P
  Exact mass: 711.4323
  Mol weight: 711.86

Reactions
  UDP-2,3-bis(3-hydroxytetradecanoyl)glucosamine + H2O <=> UMP + Lipid X (R04549, EC 3.6.1.54)
  UDP-2,3-bis(3-hydroxytetradecanoyl)glucosamine + Lipid X <=> UDP + Lipid A disaccharide (R04606, EC 2.4.1.182)

Pathways
  Lipopolysaccharide biosynthesis (map00540)
  Metabolic pathways (map01100)

Modules
  KDO2-lipid A biosynthesis, Raetz pathway, LpxL-LpxM type (M00060)

Classification
  Lipids > SL  Saccharolipids > SL01 Acylaminosugars > SL0102 Diacylaminosugars

Cross-references
  PubChem: 7385
  ChEBI: 16942
  LIPIDMAPS: LMSL01020001
  PDB-CCD: LP5[PDBj]
  J-GLOBAL: J2.754.713C
